Organism: Aeropyrum pernix (strain ATCC 700893 / DSM 11879 / JCM 9820 / NBRC 100138 / K1)

Member: Probable deoxyhypusine synthase, gene dys (APE_0698.1), UniProt Q9YE72, EC 2.5.1.46
  [eIF5A protein]-L-lysine + spermidine = [eIF5A protein]-deoxyhypusine + propane-1,3-diamine [RHEA:33299]
  Cofactors: NAD(+)

Pathway: eIF5A hypusination (protein modification) in Aeropyrum pernix (strain ATCC 700893 / DSM 11879 / JCM 9820 / NBRC 100138 / K1).
